Regulon: BglZ regulon
Species: Bacillus cereus ATCC 14579
Database: RegPrecise 3
Biological process: Beta-glucosides utilization
Effector: Beta-glucoside
Regulator family: LacI
Regulator locus tag: BC4211
Regulog: BglZ - Bacillales
Regulator type: Transcription factor
Regulation mode: repressor
Size: 2 genes in 2 operons
Method: comparative genomics reconstruction; positions are relative to the first gene's start codon

Regulated operons:
Operon bglZ
  Site: TGTGAAAAGCTTTTCAGG at -76 (score 5.5)
  bglZ (BC4211): Transcriptional regulator of beta-glucoside utilization, LacI family
Operon BC2618
  Site: CCTGAAACGCTTTTCATA at -113 (score 6)
  BC2618: Hydrolase (HAD superfamily)
